MNXR132274: subtilisin

Reaction: Benzyloxycarbonyl-Ala-Ala-Nle-p-nitroanilide + H2O = Benzyloxycarbonyl-Ala-Ala-Nle + 4-nitroaniline
Not balanced or not checked.
Compounds:
- Benzyloxycarbonyl-Ala-Ala-Nle-p-nitroanilide (MNXM164581; sabiorkM:29247)
- H2O (WATER; mnx:WATER), H2O, charge 0, SMILES [H]O[H]
- Benzyloxycarbonyl-Ala-Ala-Nle (MNXM167172; sabiorkM:29246)
- 4-nitroaniline (MNXM2087; chebi:17064), C6H6N2O2, charge 0, SMILES NC1=CC=C([N+](=O)[O-])C=C1
EC numbers: 3.4.21.62 (subtilisin)

The same reaction in each source database:
- SABIO-RK 13723: H2O + Benzyloxycarbonyl-Ala-Ala-Nle-p-nitroanilide = 4-Nitroaniline + Benzyloxycarbonyl-Ala-Ala-Nle
